Organism: Homo sapiens
Source: HPA subcellular, additional location

Members (5):
- CCDC117, ENSA, IRX5, ZBTB49, ZNF44

Category: Cytosol;Microtubules